Organism: Actinobacillus pleuropneumoniae serotype 3 (strain JL03)

Member: 7-cyano-7-deazaguanine synthase, gene queC (APJL_1111), UniProt B0BQ32, EC 6.3.4.20
  7-carboxy-7-carbaguanine + NH4(+) + 2 ATP => 7-cyano-7-carbaguanine + 2 AMP + 2 diphosphate + 2 H(+) [RHEA:27982]
  7-carboxy-7-carbaguanine + ATP + H(+) => 7-carboxyadenylyl-7-carbaguanine + diphosphate [RHEA:85175]
  7-carboxyadenylyl-7-carbaguanine + NH4(+) => 7-amido-7-carbaguanine + AMP + 2 H(+) [RHEA:85179]
  7-amido-7-carbaguanine + ATP => 7-iminomethyladenylyl-7-carbaguanine + diphosphate [RHEA:85183]
  7-iminomethyladenylyl-7-carbaguanine => 7-cyano-7-carbaguanine + AMP + H(+) [RHEA:85187]
  Cofactors: Zn(2+)
  Function: Catalyzes the ATP-dependent conversion of 7-carboxy-7-deazaguanine (CDG) to 7-cyano-7-deazaguanine (preQ(0)).
  Evidence for the pathway: by sequence model

Pathway: 7-cyano-7-deazaguanine biosynthesis (purine metabolism) in Actinobacillus pleuropneumoniae serotype 3 (strain JL03).
